Organism: Oceanobacillus iheyensis (strain DSM 14371 / CIP 107618 / JCM 11309 / KCTC 3954 / HTE831)

Sub-pathway: heme O from protoheme
Step 1 of 1: Protoheme IX farnesyltransferase, gene ctaB (OB1436), UniProt Q8CXI8, EC 2.5.1.141
  heme b + (2E,6E)-farnesyl diphosphate + H2O = Fe(II)-heme o + diphosphate [RHEA:28070]
  Location: Cell membrane; Multi-pass membrane protein
  Function: Converts heme B (protoheme IX) to heme O by substitution of the vinyl group on carbon 2 of heme B porphyrin ring with a hydroxyethyl farnesyl side group.
  Evidence for the pathway: by sequence model

Pathway: heme O biosynthesis (porphyrin-containing compound metabolism) in Oceanobacillus iheyensis (strain DSM 14371 / CIP 107618 / JCM 11309 / KCTC 3954 / HTE831).
